B3GALT4, UDP-Gal:betaGlcNAc beta 1,3-galactosyltransferase, polypeptide 4 (Macaca mulatta)
============================================================

Lipid-related gene in the LIPID MAPS Proteome Database (LMP013866). Gene ID 718178. UniProt H9ZES3.

Map Location: chromosome:4
KEGG pathways: Glycosphingolipid biosynthesis - ganglio series; Metabolic pathways; Other types of O-glycan biosynthesis
GO function: galactosyltransferase activity (IEA)
GO process: protein glycosylation (IEA)
GO component: Golgi apparatus (IEA); integral component of membrane (IEA)
Domains: Glycosyl transferase, family 31